One subsystem of Kulyashov2020 - Genome-Scale Metabolic Model for Geobacillus icigianus (BioModels BIOMD0000001091), a genome-scale metabolic model of Geobacillus icigianus: 27 reactions and 55 genes.
The model assigns no subsystems; reactions are grouped by the KEGG pathway of their KEGG reaction, so a group may be only a fragment of its pathway.

1. (2S,3S)-3-hydroxy-2-methylbutanoyl-CoA:NAD+ oxidoreductase, EC 1.1.1.35, 1.1.1.178
   2-methyl-3-hydroxy-butyryl-CoA + NAD <=> 2-Methylacetoacetyl-CoA + H+ + NADH  (cytosol)
   Genes: (EP10_12560 and KFX35510.1 and EP10_03770 and EP10_17485) or (EP10_12560 and EP10_03770 and KFX35510.1 and EP10_17485)
   Rhea 13284; KEGG R04203; MetaNetX MNXR100550

2. acetyl-CoA:propanoyl-CoA 2-C-acetyltransferase, EC 2.3.1.9, 2.3.1.16
   Acetyl-CoA + Propionyl-CoA <=> 2-Methylacetoacetyl-CoA + CoA  (cytosol)
   Genes: EP10_13755 or (EP10_03775 and EP10_17490 and EP10_18145 and EP10_12565)
   Rhea 30722; KEGG R00927; MetaNetX MNXR95195

3. 2-methylpropanoyl-CoA:enzyme N6-(dihydrolipoyl)lysine S-(2-methylpropanoyl)transferase, EC 2.3.1.168
   Dihydrolipoamide + Isobutyryl-CoA <=> S-(2-Methylpropionyl)-dihydrolipoamide + CoA  (cytosol)
   Genes: EP10_17715 and EP10_06390
   Rhea 18868; KEGG R02662; MetaNetX MNXR97451, MNXR107649

4. rxn07431, EC 1.2.4.4
   2-Methyl-1-hydroxypropyl-TPP + Lipoamide <=> S-(2-Methylpropionyl)-dihydrolipoamide + TPP  (cytosol)
   Genes: EP10_12605 and EP10_17710 and EP10_06395 and EP10_17705 and EP10_06400 and EP10_12610
   KEGG R07600; MetaNetX MNXR142260, MNXR111208

5. rxn07434, EC 1.2.4.4
   3MOP + H+ + TPP => 2-Methyl-1-hydroxybutyl-TPP + CO2  (cytosol)
   Genes: EP10_12605 and EP10_17710 and EP10_06395 and EP10_17705 and EP10_06400 and EP10_12610
   KEGG R07603; MetaNetX MNXR142263, MNXR101697

6. rxn07435, EC 1.2.4.4
   2-Methyl-1-hydroxybutyl-TPP + Lipoamide <=> S-(2-Methylbutanoyl)-dihydrolipoamide-E + TPP  (cytosol)
   Genes: EP10_12605 and EP10_06395 and EP10_17710 and EP10_17705 and EP10_06400 and EP10_12610
   KEGG R07604; MetaNetX MNXR142264, MNXR111210

7. (S)-2-methylbutanoyl-CoA:enzyme N6-(dihydrolipoyl)lysine S-(2-methylbutanoyl)transferase, EC 2.3.1.168
   2-Methylbutyryl-CoA + Dihydrolipoamide <=> CoA + S-(2-Methylbutanoyl)-dihydrolipoamide-E  (cytosol)
   Genes: EP10_17715 and EP10_06390
   KEGG R03174; MetaNetX MNXR108002, MNXR135216

8. rxn07433, EC 1.2.4.4
   3-Methyl-1-hydroxybutyl-TPP + Lipoamide <=> S-(3-Methylbutanoyl)-dihydrolipoamide-E + TPP  (cytosol)
   Genes: EP10_12605 and EP10_17710 and EP10_06395 and EP10_17705 and EP10_06400 and EP10_12610
   KEGG R07602; MetaNetX MNXR142262, MNXR111209

9. 3-methylbutanoyl-CoA:enzyme N6-(dihydrolipoyl)lysine S-(3-methylbutanoyl)transferase, EC 2.3.1.168
   Dihydrolipoamide + Isovaleryl-CoA <=> CoA + S-(3-Methylbutanoyl)-dihydrolipoamide-E  (cytosol)
   Genes: EP10_17715 and EP10_06390
   KEGG R04097; MetaNetX MNXR108654, MNXR142209

10. rxn07430, EC 1.2.4.4
   3-Methyl-2-oxobutanoate + H+ + TPP => 2-Methyl-1-hydroxypropyl-TPP + CO2  (cytosol)
   Genes: EP10_12605 and EP10_06395 and EP10_17710 and EP10_17705 and EP10_06400 and EP10_12610
   KEGG R07599; MetaNetX MNXR142259, MNXR101693

11. rxn07432, EC 1.2.4.4
   4MOP + H+ + TPP => 3-Methyl-1-hydroxybutyl-TPP + CO2  (cytosol)
   Genes: EP10_12605 and EP10_17710 and EP10_06395 and EP10_17705 and EP10_06400 and EP10_12610
   KEGG R07601; MetaNetX MNXR101698, MNXR142261

12. (S)-3-Hydroxy-3-methylglutaryl-CoA hydro-lyase (trans-3-methylglutaconyl-CoA-forming), EC 4.2.1.18
   HMG-CoA <=> 3-Methylglutaconyl-CoA + H2O  (cytosol)
   Genes: EP10_08350 or EP10_08350
   Rhea 21539; KEGG R02085; MetaNetX MNXR107307

13. 3-Methylcrotonoyl-CoA:carbon-dioxide ligase (ADP-forming), EC 6.4.1.4
   Dimethylacryloyl-CoA + ATP + H2CO3 <=> 3-Methylglutaconyl-CoA + ADP + H+ + Phosphate  (cytosol)
   Genes: EP10_08345 and EP10_08365
   Rhea 13592, 13590; KEGG R04138; MetaNetX MNXR101411

14. L-Isoleucine:2-oxoglutarate aminotransferase, EC 2.6.1.42
   2-Oxoglutarate + L-Isoleucine <=> 3MOP + L-Glutamate  (cytosol)
   Genes: KFX33305.1 and EP10_09610
   Rhea 24804; KEGG R02199; MetaNetX MNXR96228

15. L-Valine:2-oxoglutarate aminotransferase, EC 2.6.1.42, 2.6.1.6
   2-Oxoglutarate + L-Valine <=> 3-Methyl-2-oxobutanoate + L-Glutamate  (cytosol)
   Genes: KFX33305.1 and EP10_09610
   Rhea 24816; KEGG R01214; MetaNetX MNXR96230

16. L-Valine:NAD+ oxidoreductase(deaminating), EC 1.4.1.23, 1.4.1.-, 1.4.1.9
   H2O + NAD + L-Valine <=> 3-Methyl-2-oxobutanoate + H+ + NADH + NH3  (cytosol)
   Genes: KFX32541.1 and KFX34474.1 and EP10_06415
   KEGG R01434; MetaNetX MNXR105183

17. L-Leucine:2-oxoglutarate aminotransferase, EC 2.6.1.42, 2.6.1.6, 2.6.1.67
   2-Oxoglutarate + L-Leucine <=> 4MOP + L-Glutamate  (cytosol)
   Genes: KFX33305.1 and EP10_09610
   Rhea 18324; KEGG R01090; MetaNetX MNXR96229

18. L-leucine:NAD+ oxidoreductase (deaminating), EC 1.4.1.9
   H2O + L-Leucine + NAD <=> 4MOP + H+ + NADH + NH3  (cytosol)
   Genes: KFX32541.1 and KFX34474.1 and EP10_06415
   KEGG R01088; MetaNetX MNXR101096

19. (S)-Methylmalonate semialdehyde:oxygen oxidoreductase, EC 1.2.3.1
   H2O2 + H+ + Methylmalonate <=> 3-Oxo-2-methylpropanoate + H2O + O2  (cytosol)
   Genes: KFX35663.1
   KEGG R03871; MetaNetX MNXR108490, MNXR105359

20. (S)-3-Hydroxyisobutyryl-CoA hydro-lyase, EC 4.2.1.17
   Methacrylyl-CoA + H2O <=> (S)-3-Hydroxyisobutyryl-CoA  (cytosol)
   Genes: EP10_18135 and KFX34218.1 and EP10_12545 and KFX33335.1 and EP10_09775 and EP10_06060 and KFX31668.1 and EP10_12550 and KFX33662.1 and KFX32533.1 and EP10_14565 and KFX31000.1 and KFX34694.1 and KFX32534.1
   KEGG R04224; MetaNetX MNXR138263

21. (2S,3S)-3-Hydroxy-2-methylbutanoyl-CoA hydro-liase, EC 4.2.1.17
   2-methyl-3-hydroxy-butyryl-CoA <=> Tiglyl-CoA + H2O  (cytosol)
   Genes: (EP10_18135 and KFX34218.1 and KFX33335.1 and EP10_06060 and EP10_09775 and KFX31668.1 and EP10_12550 and KFX33662.1 and KFX34694.1 and KFX32533.1 and EP10_14565 and KFX31000.1 and EP10_12545 and KFX32534.1) or EP10_03770
   Rhea 31122; KEGG R04204; MetaNetX MNXR97894

22. Methylmalonyl-CoA epimerase, EC 5.1.99.1
   L-methylmalonyl-CoA <=> D-methylmalonyl-CoA  (cytosol)
   Genes: EP10_18550
   KEGG R02765; MetaNetX MNXR101657

23. 3-methylbutanoyl-CoA:(acceptor) 2,3-oxidoreductase, EC 1.3.99.3, 1.3.8.4, 1.3.99.10
   Dimethylacryloyl-CoA + FADH2 => FAD + H+ + Isovaleryl-CoA  (cytosol)
   Genes: EP10_08375 and KFX31270.1
   Rhea 31066; KEGG R04095; MetaNetX MNXR95318

24. (R)-Methylmalonyl-CoA CoA-carbonylmutase, EC 5.4.99.2
   L-methylmalonyl-CoA <=> Succinyl-CoA  (cytosol)
   Genes: KFX30979.1 and EP10_13785 and KFX31826.1 and KFX30978.1
   Rhea 22891; KEGG R00833; MetaNetX MNXR101661

25. (2S)-alpha-leucine 2,3-aminomutase, EC 5.4.3.7
   L-Leucine <=> L-beta-Leucine  (cytosol)
   Genes: KFX35900.1 and EP10_02575
   Rhea 10287; KEGG R01091; MetaNetX MNXR106820

26. (S)-3-hydroxy-3-methylglutaryl-CoA acetoacetate-lyase (acetyl-CoA-forming), EC 4.1.3.4
   HMG-CoA <=> Acetoacetate + Acetyl-CoA  (cytosol)
   Genes: KFX33663.1 and EP10_08355
   Rhea 24407, 24405; KEGG R01360; MetaNetX MNXR106950

27. Acetyl-CoA:acetyl-CoA C-acetyltransferase, EC 2.3.1.9
   2 Acetyl-CoA <=> Acetoacetyl-CoA + CoA  (cytosol)
   Genes: EP10_13755 or (EP10_03775 and EP10_12565 and EP10_18145 and EP10_17490) or (KFX35511.1 and EP10_17490 and KFX31217.1 and EP10_18145 and EP10_12565 and KFX31820.1 and EP10_03775 and KFX31002.1)
   Rhea 21039; KEGG R00238; MetaNetX MNXR95194

Subsystem: Valine, leucine and isoleucine degradation